Cesium
Rattus norvegicus, Comparative Toxicogenomics Database, MeSH D002586

Cesium results in decreased expression of mRNA:
- Cyp27b1, Cyp2r1, Rxra (PMID 18797846)
- Apoa1, Soat2 (PMID 20173315)

Cesium results in decreased secretion of protein:
- Bglap (PMID 18797846)

Cesium results in increased activity of protein:
- Cyp27a1 (PMID 20173315)

Effects on cell and tissue processes:
- Cesium inhibits the reaction [5-nitro-2-(3-phenylpropylamino)benzoic acid results in increased positive regulation of voltage-gated potassium channel activity involved in ventricular cardiac muscle cell action potential repolarization], in Heart Ventricles, Myocytes, Cardiac, Cells, Cultured (PMID 17303647)
- Cesium inhibits the reaction [Niflumic Acid results in increased positive regulation of voltage-gated potassium channel activity involved in ventricular cardiac muscle cell action potential repolarization], in Heart Ventricles, Myocytes, Cardiac, Cells, Cultured (PMID 17303647)
